RHEA:80151: cyclohex-2-enone + NADPH + H(+) = cyclohexanone + NADP(+)

Left side:
- cyclohex-2-enone: CHEBI:15977; formula C6H8O, charge 0; SMILES O=C1C=CCCC1
- NADPH [NADPH(4−)]: CHEBI:57783; formula C21H26N7O17P3, charge -4; SMILES NC(=O)C1=CN([C@@H]2O[C@H](COP(=O)([O-])OP(=O)([O-])OC[C@H]3O[C@@H](n4cnc5c(N)ncnc54)[C@H](OP(=O)([O-])[O-])[C@@H]3O)[C@@H](O)[C@H]2O)C=CC1
- H(+) [hydron]: CHEBI:15378; formula H, charge 1; SMILES [H+]
Right side:
- cyclohexanone: CHEBI:17854; formula C6H10O, charge 0; SMILES O=C1CCCCC1
- NADP(+) [NADP(3−)]: CHEBI:58349; formula C21H25N7O17P3, charge -3; SMILES NC(=O)c1ccc[n+]([C@@H]2O[C@H](COP(=O)([O-])OP(=O)([O-])OC[C@H]3O[C@@H](n4cnc5c(N)ncnc54)[C@H](OP(=O)([O-])[O-])[C@@H]3O)[C@@H](O)[C@H]2O)c1
Reaction SMILES (left to right): O=C1C=CCCC1.NC(=O)C1=CN([C@@H]2O[C@H](COP(=O)([O-])OP(=O)([O-])OC[C@H]3O[C@@H](N4C=NC5=C4N=CN=C5N)[C@H](OP(=O)([O-])[O-])[C@@H]3O)[C@@H](O)[C@H]2O)C=CC1.[H+]>>O=C1CCCCC1.NC(=O)C1=CC=C[N+]([C@@H]2O[C@H](COP(=O)([O-])OP(=O)([O-])OC[C@H]3O[C@@H](N4C=NC5=C4N=CN=C5N)[C@H](OP(=O)([O-])[O-])[C@@H]3O)[C@@H](O)[C@H]2O)=C1
Status: approved, chemically balanced.
Gene Ontology function: GO:0047797 cyclohexanone dehydrogenase activity
Specific form of: cyclohexanone + A = cyclohex-2-enone + AH2 (RHEA:21780)

Enzymes curated in Swiss-Prot (1 proteins, 1 organisms):
- Enterobacter cloacae: onr, Pentaerythritol tetranitrate reductase (P71278; curator inference; PMID:15184158, PMID:8932320)

Literature: PMID:10515912, PMID:18629490
